# HAX1 (HCLS1 associated protein X-1)

Organism: Homo sapiens
Source: PhosphoSitePlus regulatory sites

Modified sites with a known effect (1):
- S210 phosphorylation: QPKSYFKsISVTKIT | function: protein degradation; molecular association, regulation; ubiquitination | process: apoptosis, induced | protein binding: FBXO25 (induced) | PMID 25419709

Protein type: Apoptosis; Endoplasmic reticulum; Mitochondrial; Vesicle
UniProt: O00165
